EC 3.4.24.78: GPR endopeptidase

Other names: germination protease; germination proteinase; spore protease
Class: Hydrolases (EC 3.-.-.-) > Acting on peptide bonds (peptidases) (EC 3.4.-.-) > Metalloendopeptidases (EC 3.4.24.-)
Reaction catalysed:
- Endopeptidase action with P4 Glu or Asp, P1 preferably Glu > Asp, P1' hydrophobic and P2' Ala
Comments:
- Initiates the degradation of small, acid-soluble proteins during spore germination in Bacillus megaterium.
- Belongs to peptidase family M63.

Swiss-Prot proteins (29 in 29 organisms):
- Bacillus anthracis: gpr (Q81LR5)
- Bacillus anthracis (strain A0248): gpr (C3P8M7)
- Bacillus anthracis (strain CDC 684 / NRRL 3495): gpr (C3L5S4)
- Bacillus cereus (strain 03BB102): gpr (C1ESL5)
- Bacillus cereus (strain AH187): gpr (B7HPM0)
- Bacillus cereus (strain AH820): gpr (B7JNV3)
- Bacillus cereus (strain ATCC 10987 / NRS 248): gpr (Q730L4)
- Bacillus cereus (strain ATCC 14579 / DSM 31 / CCUG 7414 / JCM 2152 / NBRC 15305 / NCIMB 9373 / NCTC 2599 / NRRL B-3711): gpr (Q818E2)
- Bacillus cereus (strain B4264): gpr (B7HCU7)
- Bacillus cereus (strain G9842): gpr (B7IYH4)
- Bacillus cereus (strain Q1): gpr (B9IY88)
- Bacillus cereus (strain ZK / E33L): gpr (Q634M0)
- Bacillus cytotoxicus (strain DSM 22905 / CIP 110041 / 391-98 / NVH 391-98): gpr (A7GT16)
- Bacillus licheniformis (strain ATCC 14580 / DSM 13 / JCM 2505 / CCUG 7422 / NBRC 12200 / NCIMB 9375 / NCTC 10341 / NRRL NRS-1264 / Gibson 46): gpr (Q65H47)
- Bacillus mycoides (strain KBAB4) (Bacillus weihenstephanensis): gpr (A9VHU8)
- Bacillus pumilus (strain SAFR-032): gpr (A8FFD9)
- Bacillus subtilis (strain 168): gpr (P22322)
- Bacillus thuringiensis subsp. konkukian (strain 97-27): gpr (Q6HDK0)
- Bacillus velezensis (strain DSM 23117 / BGSC 10A6 / LMG 26770 / FZB42) (Bacillus amyloliquefaciens subsp. plantarum): gpr (A7Z6W8)
- Caldanaerobacter subterraneus subsp. tengcongensis (strain DSM 15242 / JCM 11007 / NBRC 100824 / MB4) (Thermoanaerobacter tengcongensis): gpr (Q8RB77)
- Clostridium acetobutylicum (strain ATCC 824 / DSM 792 / JCM 1419 / IAM 19013 / LMG 5710 / NBRC 13948 / NRRL B-527 / VKM B-1787 / 2291 / W): gpr (Q97JJ9)
- Clostridium perfringens (strain 13 / Type A): gpr (Q8XIS3)
- Clostridium perfringens (strain ATCC 13124 / DSM 756 / JCM 1290 / NCIMB 6125 / NCTC 8237 / Type A): gpr (Q0TNR9)
- Clostridium perfringens (strain SM101 / Type A): gpr (Q0SRD5)
- Clostridium tetani (strain Massachusetts / E88): gpr (P59406)
- Geobacillus sp. (strain WCH70): gpr (C5D4U8)
- Halalkalibacterium halodurans (strain ATCC BAA-125 / DSM 18197 / FERM 7344 / JCM 9153 / C-125) (Bacillus halodurans): gpr (Q9KD78)
- Oceanobacillus iheyensis (strain DSM 14371 / CIP 107618 / JCM 11309 / KCTC 3954 / HTE831): gpr (Q8CXC9)
- Priestia megaterium (strain ATCC 12872 / QMB1551) (Bacillus megaterium): gpr (P22321)
